Relations of Homo sapiens GGTLC3 in Comparative Toxicogenomics Database, through Pathway Commons

GGTLC3 is affected by coumarin [PMID 35688186]; zoledronic acid [PMID 24714768].